Caption: The scheme of a proposed model of fluconazole resistance by the activation of diverse signaling pathways. Solid and dashed arrow lines indicate known pathways and putative pathways predicted in the present study, respectively. Under fluconazole exposure, upregulation of CaMsi3 level might have activated the calcineurin signaling pathway or other unknown pathways required for azole resistance. The inhibition of Hsp90 function by HSP990 leaded to significantly reduced levels of CaMsi3 and CaCmd1 which is a component of the calcineurin signaling pathway. we propose that Msi3 functions in azole resistance cooperatively with Hsp90 as a cochaperone through the activation of the calcineurin signaling pathway or some unknown mechanisms.
Paper: The non-Geldanamycin Hsp90 inhibitors enhanced the antifungal activity of fluconazole. Liping Li, et al. Am J Transl Res. 2015;7(12):2589-2602. PMC4731659, F8
Pathway figure: Scheme of a proposed model of fluconazole resistance by the activation of diverse signaling pathways
